Text mining of the figure suggests these Homo sapiens genes: TREM2, APOE, PC, ADAM10, SYK, XIAP, MTOR, GSK3B, CTNNB1, GSDMD, CCND1, IL1B, IL16

Caption: Role of triggering receptor expressed on myeloid cells-2 (TREM2) in microglial survival and metabolism. TREM2 may mediate microglial cell survival through various pathways: TREM2 can promote microglial proliferation by activating the Wnt/β-catenin signaling pathway and inhibit microglial apoptosis through the Akt/GSK3β pathway; TREM2 can regulate the key components of inflammasome, such as NLR family pyrin domain containing 3 (NLRP3) and/or gasdermin D (GSDMD) to inhibit microglial pyroptosis; TREM2 can also activate the PI3K/AKT/mTOR pathway, regulating microglial autophagy and sustaining cellular energetic and biosynthetic metabolism, therefore promoting the survival of microglial cells. Through binding to various ligands, such as amyloid-β (Aβ), apolipoproteins, lipoprotein or anionic lipids, TREM2 can be stimulated physiologically or pathologically, directing microglia to different fates during normal conditions or the pathogenesis of Alzheimer’s disease (AD) and other neurological diseases.
Paper: TREM2 in Alzheimer’s Disease: Microglial Survival and Energy Metabolism. Honghua Zheng, et al. Front Aging Neurosci. 2018;10:395. PMC6265312, Figure 1
Pathway figure: Triggering receptor expressed on myeloid cells-2 (TREM2) in microglial survival and metabolism
